ZDB-PUB-181031-2
Organism: Danio rerio
Type: Gene Ontology causal activity model
Gene products: ddx3xa, ddx3xb

Activities:
1. activity of ddx3xa [PMID 30373933]
   is causally upstream of neutrophil chemotaxis [PMID 30373933]
2. activity of ddx3xb [PMID 30373933]
   is causally upstream of neutrophil chemotaxis [PMID 30373933]
Other statements:
- ddx3xa
- ddx3xb
- molecular_function
- neutrophil chemotaxis